Reaction: alpha-maltopentaose (MNXM1104039) = H2O (WATER)
Not balanced or not checked.
Compounds:
- alpha-maltopentaose (MNXM1104039; chebi:61952), C30H52O26, charge 0, SMILES OC[C@H]1O[C@H](O[C@H]2[C@H](O)[C@@H](O)[C@@H](O[C@H]3[C@H](O)[C@@H](O)[C@@H](O[C@H]4[C@H](O)[C@@H](O)[C@@H](O[C@H]5[C@H](O)[C@@H](O)[C@@H](O)O[C@@H]5CO)O[C@@H]4CO)O[C@@H]3CO)O[C@@H]2CO)[C@H](O)[C@@H](O)[C@@H]1O
- H2O (WATER; mnx:WATER), H2O, charge 0, SMILES [H]O[H]

The same reaction in each source database:
- ModelSEED: H2O = Maltopentaose

Names: Taka-amylase A; 1,4-alpha-D-glucan glucanohydrolase; 4-alpha-D-glucan glucanohydrolase; ALPHA-AMYL-RXN.c; alpha; alpha-amylase; amylase, alpha-amylase; endoamylase; glycogenase
EC numbers: 3.2.1.1 (alpha-amylase)
Source identifiers: ModelSEED rxn19146
MetaNetX MNXR175299
